Category: Leucine-rich repeat
Organism: Homo sapiens
Source: UniProt keyword, keyword

Members (313):
- ADGRA2, ADGRA3, AMIGO1, AMIGO2, AMIGO3, ANP32A, ANP32B, ANP32CP, ANP32D, ANP32E, ASPN, BGN, CARMIL1, CARMIL2, CARMIL3, CCDC168, CD14, CD180, CEP72, CEP97, CFAP410, CHAD, CHADL, CIITA, CMIP, CNOT6, CNOT6L, CNTRL, CPN2, DCN, DMAC2L, DNAAF1, DNAAF11, DNAL1, DRC3, ECM2, ELFN1, ELFN2, EPYC, ERBIN, FAM89B, FBXL12, FBXL13, FBXL14, FBXL15, FBXL16, FBXL18, FBXL19, FBXL2, FBXL20
- FBXL21P, FBXL3, FBXL4, FBXL5, FBXL6, FBXL7, FLII, FLRT1, FLRT2, FLRT3, FMOD, FSHR, GP1BA, GP1BB, GP5, GP9, IGFALS, IGSF10, ISLR, ISLR2, KDM2A, KDM2B, KERA, LGI1, LGI2, LGI3, LGI4, LGR4, LGR5, LGR6, LHCGR, LINGO1, LINGO2, LINGO3, LINGO4, LRCH1, LRCH2, LRCH3, LRCH4, LRFN1, LRFN2, LRFN3, LRFN4, LRFN5, LRG1, LRGUK, LRIG1, LRIG2, LRIG3, LRIT1
- LRIT2, LRIT3, LRMDA, LRR1, LRRC1, LRRC10, LRRC10B, LRRC14, LRRC14B, LRRC15, LRRC17, LRRC18, LRRC19, LRRC2, LRRC20, LRRC23, LRRC24, LRRC25, LRRC26, LRRC27, LRRC28, LRRC3, LRRC30, LRRC31, LRRC32, LRRC34, LRRC36, LRRC37A, LRRC37A2, LRRC37A3, LRRC37B, LRRC38, LRRC39, LRRC3B, LRRC3C, LRRC4, LRRC40, LRRC41, LRRC42, LRRC43, LRRC45, LRRC46, LRRC47, LRRC49, LRRC4B, LRRC4C, LRRC51, LRRC52, LRRC53, LRRC55
- LRRC56, LRRC57, LRRC58, LRRC59, LRRC61, LRRC63, LRRC66, LRRC69, LRRC7, LRRC70, LRRC71, LRRC72, LRRC73, LRRC74A, LRRC74B, LRRC75A, LRRC75B, LRRC8A, LRRC8B, LRRC8C, LRRC8D, LRRC8E, LRRC9, LRRCC1, LRRD1, LRRIQ1, LRRIQ3, LRRIQ4, LRRK1, LRRK2, LRRN1, LRRN2, LRRN3, LRRN4, LRRTM1, LRRTM2, LRRTM3, LRRTM4, LRSAM1, LRTM1, LRTM2, LRWD1, LUM, LURAP1, MACF1, MFHAS1, MXRA5, NISCH, NLRC3, NLRC4
- NLRC5, NLRP1, NLRP11, NLRP12, NLRP13, NLRP14, NLRP2, NLRP3, NLRP4, NLRP5, NLRP6, NLRP7, NLRP8, NLRP9, NLRX1, NOD1, NOD2, NRROS, NTRK1, NTRK2, NTRK3, NWD2, NXF1, NXF2B, NXF5, NYX, OGN, OMD, OMG, OPTC, PHLPP1, PHLPP2, PIDD1, PKD1, PODN, PODNL1, PPP1R37, PPP1R42, PPP1R7, PRAME, PRAMEF1, PRAMEF10, PRAMEF11, PRAMEF12, PRAMEF13, PRAMEF14, PRAMEF15, PRAMEF17, PRAMEF18, PRAMEF19
- PRAMEF2, PRAMEF20, PRAMEF22, PRAMEF25, PRAMEF26, PRAMEF27, PRAMEF33, PRAMEF4, PRAMEF5, PRAMEF6, PRAMEF7, PRAMEF8, PRAMEF9, PRELP, PXDN, PXDNL, RABGGTA, RANGAP1, RNH1, RSU1, RTN4R, RTN4RL1, RTN4RL2, RXFP1, RXFP2, SCRIB, SHOC2, SKP2, SLIT1, SLIT2, SLIT3, SLITRK1, SLITRK2, SLITRK3, SLITRK4, SLITRK5, SLITRK6, SNRPA1, STK11IP, TBCE, TBCEL, TCTE1, TLR1, TLR10, TLR2, TLR3, TLR4, TLR5, TLR6, TLR7
- TLR8, TLR9, TONSL, TPBG, TPBGL, TRIL, TSHR, TSKU, VASN, XRRA1, ZER1, ZYG11A, ZYG11B